Both exogenous factors such as irradiation and endogenous factors such as stalled replication forks can lead to DSBs in eukaryotic chromosomes
Analysis of Chromatin Remodeling during Formation of a DNA Double-Strand Break at the Yeast Mating Type Locus. Toyoko Tsukuda, et al. Methods. ;48(1):40-45. PMC2760393, F1

Both exogenous factors such as irradiation and endogenous factors such as stalled replication forks can lead to DSBs in eukaryotic chromosomes. The presence of unrepaired DSBs promotes genome instability, and cells have evolved two major repair pathways to restore intact DNA strands: the nohomolous end-joining (NHEJ) and homologous recombination (HR) pathways (). NHEJ involves the direct religation of broken ends, while HR is initiated by 5’ to 3’ DNA resection at ends, utilizing information present on an intact donor chromosome or sister chromatid to repair DNA (–) Both pathways employ a set of unique proteins to carry out repair, and the order of protein recruitment and the action of these factors at DSBs have been defined by a combination of biochemical, genetic, molecular, and cytological approaches (–). NHEJ can occur throughout the cell cycle, but because strand resection, the essential initial step in HR is promoted in S and G2 phases, NHEJ is the predominant repair pathway in G1 phase and HR is favored in S and G2 phases (, ).

Possible Homo sapiens genes, matched automatically to the figure's text: XRCC5, XRCC6, ENG, RPA3, RPA2, RPA1, RAD52, RAD51, ATRX
